Crp - Bifidobacteriaceae
Bifidobacteriaceae, RegPrecise 3

Biological process: Tricarboxylic acid cycle; Energy metabolism
Regulator family: CRP
Regulator type: Transcription factor
Genomes: Bifidobacterium longum NCC2705 (12 genes); Bifidobacterium adolescentis ATCC 15703 (4 genes); Bifidobacterium longum subsp. infantis ATCC 15697 (13 genes); Bifidobacterium bifidum NCIMB 41171 (8 genes); Bifidobacterium dentium Bd1 (4 genes); Bifidobacterium animalis subsp. lactis AD011 (5 genes); Bifidobacterium breve DSM 20213 (13 genes); Bifidobacterium angulatum DSM 20098 (3 genes); Gardnerella vaginalis 409-05 (7 genes); Bifidobacterium gallicum DSM 20093 (4 genes)
Most common sites: TAACGTGATCTTCCTCACATTT, AAATGTGAACAATGCCACATGT, AATAGTGACCTAGCTCACGTTG, AGATGTGATGCAGTTCACGGAC, CAATGTGAGATAGCTCACTCCC, CGATGTGAGAAAGCTCATAGCT

Regulated gene orthologs, most conserved first:
- pflB (Pyruvate formate-lyase (EC 2.3.1.54)): 10 of 10 genomes (BL0951, BAD_0992, Blon_1715, BbifN4_010100005855, BDP_1376, BLA_0967, BIFBRE_01106, BIFANG_01531, HMPREF0424_0886, BIFGAL_01295)
- adh (Alcohol dehydrogenase (EC 1.1.1.1); Acetaldehyde dehydrogenase (EC 1.2.1.10)): 10 of 10 genomes (BL1575, BAD_0319, Blon_2241, BbifN4_010100007737, BDP_0426, BLA_0358, BIFBRE_00269, BIFANG_00716, HMPREF0424_0254, BIFGAL_00796)
- pflA (Pyruvate formate-lyase activating enzyme (EC 1.97.1.4)): 9 of 10 genomes (BL0950, BAD_0991, Blon_1714, BbifN4_010100005850, BDP_1375, BLA_0968, BIFBRE_01107, BIFANG_01530, HMPREF0424_0885)
- ldh (L-lactate dehydrogenase (EC 1.1.1.27)): 6 of 10 genomes (BL1308, BAD_1117, Blon_0840, BbifN4_010100002254, BDP_1558, BIFBRE_01807)
- nox (Uncharacterized NAD(FAD)-dependent dehydrogenase): 4 of 10 genomes (BL1266, Blon_2322, BbifN4_010100008701, BIFBRE_00121)
- nrdH (Glutaredoxin-like protein NrdH, required for reduction of Ribonucleotide reductase class Ib): 4 of 10 genomes (BL0668, Blon_2480, BIFBRE_00660, HMPREF0424_0179)
- nrdI (Ribonucleotide reduction protein NrdI): 4 of 10 genomes (BL0669, Blon_2479, BIFBRE_00659, HMPREF0424_0178)
- nrdE (Ribonucleotide reductase of class Ib (aerobic), alpha subunit (EC 1.17.4.1)): 4 of 10 genomes (BL0670, Blon_2478, BIFBRE_00658, HMPREF0424_0177)
- ilvC2 (Ketol-acid reductoisomerase (EC 1.1.1.86)): 4 of 10 genomes (BL0530, Blon_0136, BbifN4_010100000325, BIFBRE_01899)
- ispD (2-C-methyl-D-erythritol 4-phosphate cytidylyltransferase (EC 2.7.7.60)): 3 of 10 genomes (BL0324, Blon_0353, BIFBRE_00201)
- pcp (Pyrrolidone-carboxylate peptidase (EC 3.4.19.3)): 3 of 10 genomes (BL0323, Blon_0354, BIFBRE_00202)
- aldB (Alpha-acetolactate decarboxylase (EC 4.1.1.5)): 3 of 10 genomes (Blon_2239, BbifN4_010100007742, BIFBRE_00271)
- pta (Phosphate acetyltransferase (EC 2.3.1.8)): 2 of 10 genomes (BLA_1484, BIFGAL_01466)
- ackA (Acetate kinase (EC 2.7.2.1)): 2 of 10 genomes (BLA_1485, BIFGAL_01465)
- gnd (6-phosphogluconate dehydrogenase, decarboxylating (EC 1.1.1.44)): 1 of 10 genomes (HMPREF0424_0180)
